# GWT1, Gwt1p (Saccharomyces cerevisiae S288c)

Lipid-related gene in the LIPID MAPS Proteome Database (LMP007221). Gene ID 853354. UniProt P47026.

Synonyms: -
EC Number: 2.3.-.-;
Function: Probable acetyltransferase, which acetylates the inositol ring of phosphatidylinositol during biosynthesis of GPI- anchor. Acetylation during GPI-anchor biosynthesis is not essential for the subsequent mannosylation and is usually removed soon after the attachment of GPIs to proteins
Function: Probable acetyltransferase, which acetylates the inositol ring of phosphatidylinositol during biosynthesis of GPI- anchor. Acetylation during GPI-anchor biosynthesis is not essential for the subsequent mannosylation and is usually removed soon after the attachment of GPIs to proteins. {ECO:0000269 PubMed:12714589, ECO:0000269 PubMed:12753194}.
Pathway: Glycolipid biosynthesis; glycosylphosphatidylinositol- anchor biosynthesis.
Similarity: Belongs to the PIGW family
Similarity: Belongs to the PIGW family. {ECO:0000305}.
Subcellular Location: Endoplasmic reticulum membrane {ECO:0000269 PubMed:12714589, ECO:0000269 PubMed:14562095}; Multi- pass membrane protein {ECO:0000269 PubMed:12714589, ECO:0000269 PubMed:14562095}.
Subcellular Location: Endoplasmic reticulum membrane ; Multi- pass membrane protein {ECO:0000269 PubMed:12714589, ECO:0000269 PubMed:14562095}.
KEGG pathways: Glycosylphosphatidylinositol(GPI)-anchor biosynthesis; GPI-anchor biosynthesis, core oligosaccharide; Metabolic pathways
Reactome pathways: Metabolism of proteins; Post-translational modification: synthesis of GPI-anchored proteins; Post-translational protein modification; Synthesis of glycosylphosphatidylinositol (GPI)
GO function: glucosaminyl-phosphotidylinositol O-acyltransferase activity (IMP)
GO process: GPI anchor biosynthetic process (IDA)
GO component: endoplasmic reticulum membrane (IEA); integral component of membrane (IDA)
Domains: GWT1